Subunit: ZFP36
Organism: Homo sapiens

Complexes listed under this subunit:
TTP-AGO4 complex: ZFP36, AGO4 [CORUM, Compleat; PMID 15766526]